2-deoxy-D-ribose 1-phosphate degradation in Streptococcus thermophilus

Class: Carbohydrate degradation

Sub-pathway: D-glyceraldehyde 3-phosphate and acetaldehyde from 2-deoxy-alpha-D-ribose 1-phosphate
Step 1 of 2: Phosphopentomutase, gene deoB, UniProt Q9EUQ2, EC 5.4.2.7
  2-deoxy-alpha-D-ribose 1-phosphate = 2-deoxy-D-ribose 5-phosphate [RHEA:27658]
  alpha-D-ribose 1-phosphate = D-ribose 5-phosphate [RHEA:18793]
  Cofactors: Mn(2+)
  Location: Cytoplasm
  Function: Isomerase that catalyzes the conversion of deoxy-ribose 1-phosphate (dRib-1-P) and ribose 1-phosphate (Rib-1-P) to deoxy-ribose 5-phosphate (dRib-5-P) and ribose 5-phosphate (Rib-5-P), respectively.
  Evidence for the pathway: by sequence model
